GLUL (Homo sapiens): relations recorded in Recon X
These relations were computed from reaction records, so a cited paper may support only one of the underlying steps.

GLUL catalyses a step that follows the step catalysed by ADA [PMID 280136, 3182793, 6947796, 8551033, 9359847, 12381379 and 4 more]; AKR1A1 [PMID 12009299, 12669231]; AKR1B1 [PMID 12009299, 12669231]; ALDH1A3 [PMID 5498429]; ALDH3A1 [PMID 5498429]; ALDH3B1 [PMID 5498429]; ALDH3B2 [PMID 5498429]; AMPD1 [PMID 1400401, 1429593, 2345176, 8551033, 9359847, 9857047 and 2 more]; AMPD2 [PMID 1400401, 1429593, 2345176, 7646062, 8551033, 9359847 and 4 more]; AMPD3 [PMID 1400401, 1429593, 2345176, 8551033, 9359847, 9857047 and 2 more]; AOC1 [PMID 2051998, 3111885, 8144586, 8551033, 8920635, 9119395 and 10 more]; AOC2 [PMID 4156831, 8255365, 8551033, 8920635, 9359847, 9653080 and 8 more]; AOC3 [PMID 2051998, 3111885, 4156831, 7040832, 8255365, 8551033 and 19 more]; ASNS [PMID 2564390, 2886907, 8551033, 9359847, 16267323, 18005987 and 1 more]; BCAT1 [PMID 6933702, 8551033, 9165094, 9359847, 16141215, 16267323 and 2 more]; CAD [PMID 19472, 4684686, 8551033, 8619816, 9359847, 16267323 and 2 more]; CDA [PMID 7923172, 8001985, 8422236, 8551033, 9359847, 14744791 and 4 more]; CTH [PMID 6461656, 8551033, 9359847, 10212249, 10727430, 15189131 and 2 more]; CTPS2 [PMID 8551033, 9359847, 10899599, 16179339, 16267323, 16820675 and 2 more]; DCTD [PMID 7642519, 7685356, 8448179, 8551033, 9359847, 16267323 and 1 more]; FTCD [PMID 7901203, 8551033, 9359847, 10773664, 12815595, 14697341 and 3 more]; GDA [PMID 2372926, 3966794, 8551033, 9359847, 10075721, 16267323 and 3 more]; GFPT1 [PMID 1460020, 8551033, 9359847, 10198162, 11842094, 16267323 and 3 more]; GFPT2 [PMID 1460020, 8551033, 9359847, 10198162, 11842094, 16267323 and 3 more]; GMPR [PMID 218932, 8188226, 12009299, 16267323, 16359702, 18005987].
GLUL catalyses a step that follows the step catalysed by GMPR2 [PMID 218932, 8188226, 12009299, 16267323, 16359702, 18005987]; GMPS [PMID 7706277, 8089153, 8551033, 9359847, 16267323, 18005987 and 2 more]; GNPDA1 [PMID 8551033, 9359847, 9438414, 9714720, 12616532, 12965206 and 2 more]; GNPDA2 [PMID 8551033, 9359847, 9438414, 9714720, 12616532, 12965206 and 2 more]; GOT1 [PMID 2225456, 2241899, 3346220, 6930651, 7113743, 7460273 and 8 more]; GPT [PMID 1931970, 8551033, 9359847, 11863375, 19895308]; GPT2 [PMID 8551033, 9359847, 11863375, 19895308]; HACD1 [PMID 8602861, 8661012, 10395894, 10721716, 15489334]; HACD2 [PMID 8602861, 8661012, 10395894, 10721716, 15489334]; HAL [PMID 8530107, 8551033, 9359847, 15806399, 16267323, 18005987]; HIBCH [PMID 1968061, 3888072]; HMBS [PMID 2875434, 6769048, 7354069, 8551033, 9359847, 12773194 and 2 more]; IDH1 [PMID 319948, 894284, 3003502, 4436326, 5114531]; IDH2 [PMID 319948, 894284, 3003502, 4436326, 5114531]; KYAT1 [PMID 7883047, 8551033, 8908429, 9359847, 10559215, 10756023 and 4 more]; MAOA [PMID 2764901, 3996536, 4156831, 6408492, 8255365, 8551033 and 13 more]; MAOB [PMID 3996536, 4156831, 8255365, 8551033, 8920635, 9359847 and 9 more]; NADSYN1 [PMID 8551033, 9359847, 12547821, 16267323, 18005987, 19895308]; NME1 [PMID 1968061, 3511062]; NME1-NME2 [PMID 1968061, 3511062]; NME2 [PMID 1968061, 3511062]; NME3 [PMID 1968061, 3511062]; NME4 [PMID 1968061, 3511062]; NME5 [PMID 1968061, 3511062]; NME6 [PMID 1968061, 3511062].
GLUL catalyses a step that follows the step catalysed by NME7 [PMID 1968061, 3511062]; OPLAH [PMID 8551033, 9359847, 9516961, 9751079, 16267323, 18005987 and 2 more]; PKLR [PMID 1968061, 3511062]; PKM [PMID 1968061, 3511062]; PNPO [PMID 6380540, 8551033, 9359847, 12824491, 15182361, 16267323 and 1 more]; PPAT [PMID 762062, 4348202, 4726295, 8106516, 8380692, 8551033 and 6 more]; RHBG [PMID 1417776, 8551033, 8595899, 9359847, 10444453, 10852913 and 7 more]; SDS [PMID 8551033, 9359847, 12361482, 18342636]; SLC12A1 [PMID 7629105, 8640224, 10617769, 12657561, 12739168]; SLC12A4 [PMID 8663127, 10187864, 10347194, 10600773, 12657561, 121106695]; SLC12A6 [PMID 8663127, 10187864, 10347194, 10600773, 12657561, 121106695]; SLC12A7 [PMID 8663127, 10187864, 10347194, 10600773, 12657561, 121106695]; SLC1A1 [PMID 7914198, 8551033, 9359847, 11242046, 14530974, 16116111 and 4 more]; SLC1A2 [PMID 7521911, 8551033, 9359847, 11242046, 14530974, 14730707 and 5 more]; SLC1A4 [PMID 11824937, 14502423]; SLC1A6 [PMID 8551033, 9359847, 11242046, 14530974, 16116111, 16267323 and 3 more]; SLC1A7 [PMID 11242046, 14530974, 16116111, 16267323, 18005987, 24578174]; SLC24A2 [PMID 9478004, 10484410, 10662833, 11294880, 12379639, 14770312]; SLC25A12 [PMID 14598172]; SLC25A13 [PMID 14598172]; SLC25A18 [PMID 14598172]; SLC25A20 [PMID 10823827]; SLC25A22 [PMID 14598172]; SLC9A1 [PMID 2536298, 2581505, 7631746, 8199403, 8595899, 10444453 and 1 more]; SLC9A2 [PMID 2536298, 2581505, 7631746, 8199403, 8595899, 10444453 and 1 more].
GLUL catalyses a step that follows the step catalysed by SLC9A3 [PMID 2536298, 2581505, 7631746, 8199403, 8595899, 10444453 and 1 more].
GLUL catalyses a step that precedes the step catalysed by ASNS [PMID 2564390, 2886907, 8551033, 9359847, 16267323, 18005987]; CAD [PMID 19472, 4684686, 8551033, 8619816, 9359847, 16267323 and 1 more]; CTPS2 [PMID 8551033, 9359847, 10899599, 16179339, 16267323, 16820675 and 1 more]; GFPT1 [PMID 1460020, 8551033, 9359847, 10198162, 11842094, 16267323 and 2 more]; GFPT2 [PMID 1460020, 8551033, 9359847, 10198162, 11842094, 16267323 and 2 more]; GMPS [PMID 7706277, 8089153, 8551033, 9359847, 16267323, 18005987 and 1 more]; NADSYN1 [PMID 8551033, 9359847, 12547821, 16267323, 18005987]; NME1 [PMID 1296212, 3003500, 4762917, 4797019, 4822504, 5059882 and 1 more]; NME1-NME2 [PMID 1296212, 3003500, 4762917, 4797019, 4822504, 5059882 and 1 more]; NME2 [PMID 1296212, 3003500, 4762917, 4797019, 4822504, 5059882 and 1 more]; NME3 [PMID 1296212, 3003500, 4762917, 4797019, 4822504, 5059882 and 1 more]; NME4 [PMID 1296212, 3003500, 4762917, 4797019, 4822504, 5059882 and 1 more]; NME5 [PMID 1296212, 3003500, 4762917, 4797019, 4822504, 5059882 and 1 more]; NME6 [PMID 1296212, 3003500, 4762917, 4797019, 4822504, 5059882 and 1 more]; NME7 [PMID 1296212, 3003500, 4762917, 4797019, 4822504, 5059882 and 1 more]; PKLR [PMID 1296212, 3003500, 4762917, 4797019, 4822504, 5059882 and 1 more]; PKM [PMID 1296212, 3003500, 4762917, 4797019, 4822504, 5059882 and 1 more]; PPAT [PMID 762062, 4348202, 4726295, 8106516, 8380692, 8551033 and 5 more]; SLC1A5 [PMID 14530974]; SLC38A3 [PMID 10823827, 12845534]; SLC38A5 [PMID 10823827, 12845534]; SLC3A2 [PMID 10734121, 10863037, 14770310]; SLC7A10 [PMID 10734121, 10863037, 14770310]; SLC7A5 [PMID 14770309, 14770310]; SLC7A6 [PMID 14770309, 14770310].
GLUL controls consumption of L-glutamate(1-) [PMID 8551033, 9359847, 16267323, 18005987, 19895308]; ammonium [PMID 8551033, 9359847, 16267323, 18005987].
GLUL controls production of L-glutamine.